MNXR135097: Phosphatidylcholine 2-acylhydrolase

Reaction: Lecithin (MNXM1107699) + H2O (WATER) = (5Z,8Z,11Z,14Z)-eicosatetraenoate (MNXM1107770) + Lysophospholipid (MNXM62358)
Not balanced or not checked.
EC numbers: 3.1.1.4 (phospholipase A2)

The same reaction in each source database:
- ModelSEED rxn05967 (Phosphatidylcholine 2-acylhydrolase): H2O + Lecithin = Arachidonate + Lysophospholipid
